methyl 8-{[N-acetyl-alpha-neuraminosyl-(2->3)-beta-D-galactosyl-(1->4)-N-acetyl-beta-D-glucosaminyl]oxy}nonanoate + GDP-beta-L-fucose = methyl 8-{[N-acetyl-alpha-neuraminosyl-(2->3)-beta-D-galactosyl-(1->4)-[alpha-L-fucosyl-(1->3)]-N-acetyl-beta-D-glucosaminyl]oxy}nonanoate + GDP + H(+)
Rhea reaction RHEA:62840

Left side:
- methyl 8-{[N-acetyl-alpha-neuraminosyl-(2->3)-beta-D-galactosyl-(1->4)-N-acetyl-beta-D-glucosaminyl]oxy}nonanoate [methyl 8-{[N-acetyl-α-neuraminosyl-(2→3)-β-D-galactosyl-(1→4)-N-acetyl-β-D-glucosaminyl]oxy}nonanoate(1−)]: CHEBI:145939; formula C35H59N2O21, charge -1; SMILES COC(=O)CCCCCCCCO[C@@H]1O[C@H](CO)[C@@H](O[C@@H]2O[C@H](CO)[C@H](O)[C@H](O[C@]3(C(=O)[O-])C[C@H](O)[C@@H](NC(C)=O)[C@H]([C@H](O)[C@H](O)CO)O3)[C@H]2O)[C@H](O)[C@H]1NC(C)=O
- GDP-beta-L-fucose [GDP-β-L-fucose(2−)]: CHEBI:57273; formula C16H23N5O15P2, charge -2; SMILES C[C@@H]1O[C@H](OP(=O)([O-])OP(=O)([O-])OC[C@H]2O[C@@H](n3cnc4c(=O)[nH]c(N)nc43)[C@H](O)[C@@H]2O)[C@@H](O)[C@H](O)[C@@H]1O
Right side:
- methyl 8-{[N-acetyl-alpha-neuraminosyl-(2->3)-beta-D-galactosyl-(1->4)-[alpha-L-fucosyl-(1->3)]-N-acetyl-beta-D-glucosaminyl]oxy}nonanoate [methyl 8-{[N-acetyl-α-neuraminosyl-(2→3)-β-D-galactosyl-(1→4)-[α-L-fucosyl-(1→3)]-N-acetyl-β-D-glucosaminyl]oxy}nonanoate(1−)]: CHEBI:145940; formula C41H69N2O25, charge -1; SMILES COC(=O)CCCCCCCCO[C@@H]1O[C@H](CO)[C@@H](O[C@@H]2O[C@H](CO)[C@H](O)[C@H](O[C@]3(C(=O)[O-])C[C@H](O)[C@@H](NC(C)=O)[C@H]([C@H](O)[C@H](O)CO)O3)[C@H]2O)[C@H](O[C@@H]2O[C@@H](C)[C@@H](O)[C@@H](O)[C@@H]2O)[C@H]1NC(C)=O
- GDP [GDP(3−)]: CHEBI:58189; formula C10H12N5O11P2, charge -3; SMILES Nc1nc2c(ncn2[C@@H]2O[C@H](COP(=O)([O-])OP(=O)([O-])[O-])[C@@H](O)[C@H]2O)c(=O)[nH]1
- H(+) [hydron]: CHEBI:15378; formula H, charge 1; SMILES [H+]
Reaction SMILES (left to right): [H][C@@]1([C@H](O)[C@H](O)CO)O[C@@](O[C@H]2[C@@H](O)[C@@H](CO)O[C@@H](O[C@H]3[C@H](O)[C@@H](NC(C)=O)[C@H](OCCCCCCCCC(=O)OC)O[C@@H]3CO)[C@@H]2O)(C(=O)[O-])C[C@H](O)[C@H]1NC(C)=O.C[C@@H]1O[C@H](OP(=O)([O-])OP(=O)([O-])OC[C@H]2O[C@@H](N3/C=N\C4=C3N=C(N)NC4=O)[C@H](O)[C@@H]2O)[C@@H](O)[C@H](O)[C@@H]1O>>[H][C@@]1([C@H](O)[C@H](O)CO)O[C@@](O[C@H]2[C@@H](O)[C@@H](CO)O[C@@H](O[C@H]3[C@H](O[C@@H]4O[C@@H](C)[C@@H](O)[C@@H](O)[C@@H]4O)[C@@H](NC(C)=O)[C@H](OCCCCCCCCC(=O)OC)O[C@@H]3CO)[C@@H]2O)(C(=O)[O-])C[C@H](O)[C@H]1NC(C)=O.NC1=NC2=C(N=CN2[C@@H]2O[C@H](COP(=O)([O-])OP(=O)([O-])[O-])[C@@H](O)[C@H]2O)C(=O)N1.[H+]
Status: approved, chemically balanced.

Literature: PMID:7721776
